# Carbinoxamine
KEGG drug group DG01095

[Class]
Anti-allergic agent
DG01557  Histamine receptor antagonist
DG01482  Histamine receptor H1 antagonist

[Members]
D07617  Carbinoxamine (INN)
D01336  Carbinoxamine maleate (JAN/USP)  <US>
D09808  Carbinoxamine diphenyldisulfonate (JAN)

[Comment]
ATC code: R06AA08
